EC 4.1.3.17: 4-hydroxy-4-methyl-2-oxoglutarate aldolase (BRENDA)
Reaction: 2-hydroxy-4-oxobutane-1,2,4-tricarboxylate = oxaloacetate + pyruvate
Class: Lyases > Carbon-carbon lyases > Oxo-acid-lyases
Synonyms: 4-hydroxy-4-methyl-2-ketoglutarate aldolase, 4-hydroxy-4-methyl-2-oxoglutarate aldolase, 4-hydroxy-4-methyl-2-oxoglutarate/4-carboxy-4-hydroxy-2-oxoadipate aldolase, aldolase, 4-hydroxy-4-methyl-2-oxoglutarate, gamma-methyl-gamma-hydroxy-alpha-ketoglutaric aldolase, HMG aldolase, HMG/CHA aldolase, KDPG aldolase, MHK aldolase, MHKG aldolase, pyruvate aldolase
BRENDA pathways: 3-phenylpropionate degradation; gluconeogenesis; phenol degradation
KEGG pathways: Benzoate degradation; C5-Branched dibasic acid metabolism; Glyoxylate and dicarboxylate metabolism; Microbial metabolism in diverse environments; Phenylalanine metabolism; Pyruvate metabolism
MetaCyc pathways: 4-hydroxy-4-methyl-L-glutamate biosynthesis; gallate degradation I; gallate degradation II; methylgallate degradation; protocatechuate degradation I (meta-cleavage pathway); syringate degradation

Wood, W.A. 2-Keto-3-deoxy-6-phosphogluconic and related aldolases (1972), The Enzymes, 3rd Ed. (Boyer, P. D. , ed. ), 7, 281-302.
Organisms: Arachis hypogaea
Substrates and products: 4-hydroxy-4-methyl-2-oxoglutarate -> pyruvate + pyruvate
Inhibitors (-): 2-oxoglutarate; pyruvate
KM: 0.086 mM for 4-hydroxy-4-methyl-2-oxoglutarate
Source tissue: cotyledon
pH optimum: 9 (and above)

Shannon, L.M.; Marcus, A. gamma-Methyl-gamma-hydroxy-alpha-ketoglutaric aldolase (1962), J. Biol. Chem., 237, 3342-3347.
Organisms: Arachis hypogaea
Substrates and products: 4-hydroxy-4-methyl-2-oxoglutarate -> pyruvate + pyruvate
Metals and ions: Mg2+ (required, maximal stimulation with 0.3 mM)
Inhibitors (-): pyruvate; pyruvic aldol lactone
KM: 0.086 mM for 4-hydroxy-4-methyl-2-oxoglutarate
Specific activity: 134 µmol/min/mg
Source tissue: cotyledon
pH optimum: 9
pH range: 7.5-9.5 (pH 7.5: about 30% of maximal activity, pH 9.5: about 65% of maximal activity)

Tack, B.F.; Chapman, P.J.; Dagley, S. Purification and properties of 4-hydroxy-4-methyl-2-oxoglutarate aldolase (1972), J. Biol. Chem., 247, 6444-6449.
Organisms: Pseudomonas putida
Substrates and products: 4-carboxy-4-hydroxy-2-oxoadipate -> pyruvate + oxaloacetate; 4-hydroxy-4-methyl-2-oxoglutarate -> pyruvate + pyruvate (the enzyme attacks only one enantiomer)
Metals and ions: Mg2+ (Mn2+ or Mg2+ required); Mg2+ (Km: 0.17 mM MgCl2); Mn2+ (Mn2+ or Mg2+ required)
Inhibitors (-): oxaloacetate (competitive)
KM: 0.067 mM for 4-hydroxy-4-methyl-2-oxoglutarate
Subunits: hexamer (6 * 27000, SDS-PAGE)
Molecular weight: 27000 Da (6 * 27000, SDS-PAGE); 150000 Da (equilibrium sedimentation)
pH optimum: 8

Schuld Ritter, C.; Chapman, P.J.; Dagley, S. Absolute configuration of a metabolite in the m-fission pathway of protocatechuate (1973), J. Bacteriol., 113, 1064-1065.
Organisms: Comamonas testosteroni
Substrates and products: 4-hydroxy-4-methyl-2-oxoglutarate -> pyruvate + pyruvate (preferentially attacks the R-form of 4-hydroxy-4-methyl-2-oxoglutarate)

Dagley, S. 4-Hydroxy-4-methyl-2-ketoglutarate aldolase from Pseudomonas putida (1982), Methods Enzymol., 90, 272-276.
Organisms: Pseudomonas putida
Substrates and products: 4-carboxy-4-hydroxy-2-oxoadipate -> pyruvate + oxaloacetate; 4-hydroxy-4-methyl-2-oxoglutarate -> pyruvate + pyruvate
Metals and ions: Co2+ (activates); Mg2+ (Mn2+ or Mg2+ required); Mg2+ (Km: 0.17 mM MgCl2); Mn2+ (Mn2+ or Mg2+ required)
KM: 0.067 mM for 4-hydroxy-4-methyl-2-oxoglutarate; 0.29 mM for 4-carboxy-4-hydroxy-2-oxoadipate
Specific activity: 67 µmol/min/mg
Molecular weight: 150000 Da (equilibrium sedimentation)
pH optimum: 6.6 (L-4-carboxy-4-hydroxy-2-oxoadipate, without phosphate); 8 (D-4-carboxy-4-hydroxy-2-oxoadipate, without phosphate); 8.2 (L-4-carboxy-4-hydroxy-2-oxoadipate, with 3 mM phosphate); 8.3 (DL-4-hydroxy-4-methyl-2-oxoglutarate, without phosphate); 8.6 (D-4-carboxy-4-hydroxy-2-oxoadipate, with 3 mM phosphate); 8.8 (oxaloacetate, without phosphate); 8.9 (DL-4-hydroxy-4-methyl-2-oxoglutarate or oxaloacetate, with 3 mM phosphate)

Maruyama, K. Activation of Pseudomonas ochraceae 4-hydroxy-4-methyl-2-oxoglutarate aldolase by inorganic phosphate (1990), J. Biochem., 10, 334-340.
Organisms: Pseudomonas straminea
Natural substrates and products: inducible by aromatic carboxylates such as phthalate
Substrates and products: 4-carboxy-4-hydroxy-2-oxoadipate -> pyruvate + oxaloacetate (L-4-carboxy-4-hydroxy-2-oxoadipate or D-4-carboxy-4-hydroxy-2-oxoadipate); 4-Hydroxy-2-oxoglutarate -> Pyruvate + glyoxylate; 4-hydroxy-4-methyl-2-oxoglutarate -> pyruvate + pyruvate; oxaloacetate -> ? (beta-decarboxylation); pyruvate + pyruvate -> 4-hydroxy-4-methyl-2-oxoglutarate
Metals and ions: metal-requiring aldolase
Activators (+): phosphate (activates)
Inhibitors (-): HgCl2 (0.1 mM, 41% inhibition); NEM (1 mM, 10% inhibition); PCMB (1 mM, 48% inhibition)
Specific activity: 52.6 µmol/min/mg
pH stability: 7 (54°C, 10 min, 50% loss of activity)
Thermal stability: 54 °C (pH 7.0, 10 min, 50% loss of activity)

Maruyama, K. Purification and properties of 4-hydroxy-4-methyl-2-oxoglutarate aldolase from Pseudomonas ochraceae grown on phthalate (1990), J. Biochem., 108, 327-333.
Organisms: Pseudomonas straminea
Substrates and products: 4-carboxy-4-hydroxy-2-oxoadipate -> pyruvate + oxaloacetate (the L-isomer is preferred); 4-carboxy-4-hydroxy-2-oxoadipate -> pyruvate + oxaloacetate (no equilibrium due to oxaloacetate beta-decarboxylase activity associated with the enzyme); 4-Hydroxy-2-oxoglutarate -> Pyruvate + glyoxylate (the L-isomer is preferred); 4-hydroxy-4-methyl-2-oxoglutarate -> pyruvate + pyruvate (the L-isomer is preferred); D-4-carboxy-4-hydroxy-2-oxoadipate -> pyruvate + oxaloacetate; l-4-carboxy-4-hydroxy-2-oxoadipate -> pyruvate + oxaloacetate; pyruvate + glyoxylate -> 4-hydroxy-2-oxoglutarate; pyruvate + pyruvate -> 4-hydroxy-4-methyl-2-oxoglutarate
Metals and ions: Cd2+ (absolute requirement for divalent metal ion: Mg2+, Mn2+, Co2+, Zn2+ or Cd2+); Cd2+ (Km: 0.0034 mM, reaction with L-4-carboxy-4-hydroxy-2-oxoadipate); Co2+ (absolute requirement for divalent metal ion: Mg2+, Mn2+, Co2+, Zn2+ or Cd2+); Co2+ (Km: 0.0077 mM, reaction with L-4-carboxy-4-hydroxy-2-oxoadipate); Mg2+ (Km: 0.154 mM, reaction with D-4-carboxy-4-hydroxy-2-oxoadipate); Mg2+ (Km: 0.0323 mM, reaction with L-4-carboxy-4-hydroxy-2-oxoadipate); Mg2+ (absolute requirement for divalent metal ion: Mg2+, Mn2+, Co2+, Zn2+ or Cd2+); Mn2+ (absolute requirement for divalent metal ion: Mg2+, Mn2+, Co2+, Zn2+ or Cd2+); Mn2+ (Km: 0.0059 mM, reaction with L-4-carboxy-4-hydroxy-2-oxoadipate); Zn2+ (absolute requirement for divalent metal ion: Mg2+, Mn2+, Co2+, Zn2+ or Cd2+, Km: 0.0018 mM, reaction with L-4-carboxy-4-hydroxy-2-oxoadipate)
Inhibitors (-): 2-oxoadipate (competitive with respect to DL-4-carboxy-4-hydroxy-2-oxoadipate); 2-oxobutanoate (competitive with respect to DL-4-carboxy-4-hydroxy-2-oxoadipate); 2-oxoglutarate (competitive with respect to DL-4-carboxy-4-hydroxy-2-oxoadipate); 4-hydroxy-2-oxobutyrate (competitive with respect to DL-4-carboxy-4-hydroxy-2-oxoadipate); ATP (competitive); citrate (competitive); DL-4-hydroxy-2-oxovalerate (competitive with respect to DL-4-carboxy-4-hydroxy-2-oxoadipate)
KM: 0.0065 mM for L-4-carboxy-4-hydroxy-2-oxoadipate (activated by Zn2+); 0.0074 mM for L-4-carboxy-4-hydroxy-2-oxoadipate (activated by Co2+); 0.0075 mM for L-4-carboxy-4-hydroxy-2-oxoadipate (activated by Cd2+); 0.0086 mM for L-4-carboxy-4-hydroxy-2-oxoadipate (activated by Mn2+); 0.0088 mM for L-4-carboxy-4-hydroxy-2-oxoadipate (activated by Mg2+); 0.097 mM for D-4-carboxy-4-hydroxy-2-oxoadipate (activated by Mg2+)
Subunits: hexamer (6 * 26000, SDS-PAGE)
Molecular weight: 26000 Da (6 * 26000, SDS-PAGE); 160000 Da (gel filtration)
pH optimum: 7.7 (L-4-carboxy-4-hydroxy-2-oxoadipate, in presence of 0.2 mM phosphate); 8.3 (L-4-carboxy-4-hydroxy-2-oxoadipate, in presence of 0.2 mM phosphate); 8.4 (DL-4-hydroxy-4-methyl-2-oxoglutarate, in presence of 0.2 mM phosphate); 8.9 (oxaloacetate); 9.4 (DL-4-hydroxy-2-oxoglutarate, in presence of 0.2 mM oxoglutarate)

Maruyama, K. Chemical modification of Pseudomonas ochraceae 4-hydroxy-4-methyl-2-oxoglutarate aldolase by diethyl pyrocarbonate (1991), J. Biochem., 110, 976-981.
Organisms: Pseudomonas straminea
Substrates and products: 4-hydroxy-4-methyl-2-oxoglutarate -> pyruvate + pyruvate
Inhibitors (-): diethyl dicarbonate (not reversed by hydroxylamine, L-4-carboxy-4-hydroxy-2-oxoadipate strongly protects against inactivation)

Maruyama, K.; Miwa, M.; Tsujii, N.; Nagai, T.; Tomita, N.; Harada, T.; Sobajima, H.; Sugisaki, H. Cloning, sequencing, and expression of the gene encoding 4-hydroxy-4-methyl-2-oxoglutarate aldolase from Pseudomonas ochraceae NGJ1 (2001), Biosci. Biotechnol. Biochem., 65, 2701-2709.
Organisms: Pseudomonas straminea, Pseudomonas straminea NGJ1
Natural substrates and products: 4-hydroxy-4-methyl-2-oxoglutarate <=> pyruvate (involved in biosynthesis of gamma-substituted glutamic acid, participates in the alpha-keto acid pathway for degradation of the meta-fission product of protocatechuate, in Pseudomonas ochraceae grown on phthalate the physiolological substrate is not hydroxymethyl glutamic acid but CHA, L-4-carboxy-4-hydroxy-2-oxoadipate, which is cleaved to pyruvate and oxaloacetate) [Pseudomonas straminea]; l-4-carboxy-4-hydroxy-2-oxoadipate -> pyruvate + oxaloacetate [Pseudomonas straminea, Pseudomonas straminea NGJ1]
Substrates and products: D-4-carboxy-4-hydroxy-2-oxoadipate -> pyruvate + oxaloacetate [Pseudomonas straminea, Pseudomonas straminea NGJ1]; DL-4-carboxy-4-hydroxy-2-oxoadipate -> pyruvate + oxaloacetate [Pseudomonas straminea, Pseudomonas straminea NGJ1]; DL-4-hydroxy-2-oxoglutarate -> pyruvate + glyoxylate [Pseudomonas straminea]; DL-4-hydroxy-4-methyl-2-oxoglutarate -> pyruvate [Pseudomonas straminea, Pseudomonas straminea NGJ1]; oxaloacetate -> ? (decarboxylation) [Pseudomonas straminea, Pseudomonas straminea NGJ1]
Metals and ions: Co2+ (can replace Mg2+) [Pseudomonas straminea]; Mg2+ (virtually no activity in absence of Mg2+ or Pi) [Pseudomonas straminea]; Mn2+ (can replace Mg2+) [Pseudomonas straminea]
KM: 0.019 mM for L-4-carboxy-4-hydroxy-2-oxoadipate (pH 8.0, 25°C) [Pseudomonas straminea]; 0.044 mM for DL-4-carboxy-4-hydroxy-2-oxoadipate (pH 8.0, 25°C) [Pseudomonas straminea]; 0.15 mM for L-4-carboxy-4-hydroxy-2-oxoadipate (pH 8.0, 25°C) [Pseudomonas straminea]; 0.24 mM for DL-4-hydroxy-2-oxoglutarate (pH 8.0, 25°C) [Pseudomonas straminea]; 0.5 mM for oxaloacetate (pH 8.0, 25°C) [Pseudomonas straminea]; 1.25 mM for DL-4-hydroxy-4-methyl-2-oxoglutarate (pH 8.0, 25°C) [Pseudomonas straminea]
Specific activity: 870 µmol/min/mg [Pseudomonas straminea]
Subunits: hexamer (6 * 26000, homohexamer, SDS-PAGE) [Pseudomonas straminea]
Molecular weight: 24070 Da (calculated from amino acid sequence corresponding to gene sequence) [Pseudomonas straminea]; 26000 Da (6 * 26000, homohexamer, SDS-PAGE) [Pseudomonas straminea]; 160000 Da (gel filtration) [Pseudomonas straminea]
pH optimum: 8 [Pseudomonas straminea]
pI: 5 (isoelectric focusing) [Pseudomonas straminea]; 5.7 (predicted pI) [Pseudomonas straminea]
Cloning: DNA fragment carrying the gene proA from chromosomal DNA cloned and overproduced in Escherichia coli XL1-Blue MRF' [Pseudomonas straminea]
Purification: wild-type and recombinant enzyme [Pseudomonas straminea]
Names used: 4-hydroxy-4-methyl-2-oxoglutarate aldolase [Pseudomonas straminea]

Griffiths, J.S.; Cheriyan, M.; Corbell, J.B.; Pocivavsek, L.; Fierke, C.A.; Toone, E.J. A bacterial selection for the directed evolution of pyruvate aldolases (2004), Bioorg. Med. Chem., 12, 4067-4074.
Organisms: Escherichia coli
Protein: development of a selection strategy for the evolution of the substrate specificity of KDPG aldolase based on a pyruvate kinase-deficient strain of Escherichia coli
Names used: KDPG aldolase

Wang, W.; Mazurkewich, S.; Kimber, M.S.; Seah, S.Y. Structural and kinetic characterization of 4-hydroxy-4-methyl-2-oxoglutarate/4-carboxy-4-hydroxy-2-oxoadipate aldolase, a protocatechuate degradation enzyme evolutionarily convergent with the HpaI and DmpG pyruvate aldolases (2010), J. Biol. Chem., 285, 36608-36615.
Organisms: Pseudomonas putida
Substrates and products: 2-hydroxy-4-oxopentanedioic acid -> ?; 4-hydroxy-2-oxopentanoate -> ?; 4-hydroxy-4-methyl-2-oxoglutarate <=> 2 pyruvate; oxaloacetate -> ?
Metals and ions: Mg2+ (Mn2+: 90.3% activity, Co2+: 64.7% activity, Zn2+: 49.6% activity)
Inhibitors (-): oxalate (competitive inhibitor)
Ki: 0.0017 mM for oxalate (1 mM MnCl, pH 8.0, 25°C); 0.005 mM for oxalate (1 mM MgCl, pH 8.0, 25°C)
KM: 0.022 mM for 4-hydroxy-4-methyl-2-oxoglutarate (wild type protein, 1.0 mM Mn2+, pH 8.0, 25°C); 0.036 mM for oxaloacetate (wild type protein, 1.0 mM Mn2+, pH 8.0, 25°C; substrate inhibition constante 0.25 mM); 0.071 mM for 2-hydroxy-4-oxopentanedioic acid (wild type protein, 1.0 mM Mn2+, pH 8.0, 25°C); 0.15 mM for 2-hydroxy-4-oxopentanedioic acid (wild type protein, 1.0 mM Mg2+, pH 8.0, 25°C); 0.26 mM for 4-hydroxy-4-methyl-2-oxoglutarate (wild type protein, 1.0 mM Mg2+, pH 8.0, 25°C); 0.3 mM for oxaloacetate (wild type protein, 1.0 mM Mg2+, pH 8.0, 25°C; substrate inhibition constante 0.37 mM); 5.5 mM for 4-hydroxy-4-methyl-2-oxoglutarate (R123K mutant protein, pH 8.0, 25°C); 8.8 mM for 4-hydroxy-2-oxopentanoate (wild type protein, 1.0 mM Mn2+, pH 8.0, 25°C); 25 mM for 4-hydroxy-2-oxopentanoate (wild type protein, 1.0 mM Mg2+, pH 8.0, 25°C)
kcat: 0.048 s-1 for 4-hydroxy-2-oxopentanoate (wild type protein, 1.0 mM Mg2+, pH 8.0, 25°C); 0.058 s-1 for 2-hydroxy-4-oxopentanedioic acid (wild type protein, 1.0 mM Mg2+, pH 8.0, 25°C); 0.099 s-1 for 4-hydroxy-4-methyl-2-oxoglutarate (R123K mutant protein, pH 8.0, 25°C); 0.19 s-1 for 4-hydroxy-2-oxopentanoate (wild type protein, 1.0 mM Mn2+, pH 8.0, 25°C); 0.25 s-1 for 2-hydroxy-4-oxopentanedioic acid (wild type protein, 1.0 mM Mn2+, pH 8.0, 25°C); 1.52 s-1 for oxaloacetate (wild type protein, 1.0 mM Mn2+, pH 8.0, 25°C); 1.85 s-1 for oxaloacetate (wild type protein, 1.0 mM Mg2+, pH 8.0, 25°C); 13.7 s-1 for 4-hydroxy-4-methyl-2-oxoglutarate (wild type protein, 1.0 mM Mn2+, pH 8.0, 25°C); 19.3 s-1 for 4-hydroxy-4-methyl-2-oxoglutarate (wild type protein, 1.0 mM Mg2+, pH 8.0, 25°C)
kcat/KM: 0.0019 mM-1 s-1 for 4-hydroxy-2-oxopentanoate (wild type protein, 1.0 mM Mg2+, pH 8.0, 25°C); 0.022 mM-1 s-1 for 4-hydroxy-2-oxopentanoate (wild type protein, 1.0 mM Mn2+, pH 8.0, 25°C); 0.38 mM-1 s-1 for 2-hydroxy-4-oxopentanedioic acid (wild type protein, 1.0 mM Mg2+, pH 8.0, 25°C); 3.5 mM-1 s-1 for 2-hydroxy-4-oxopentanedioic acid (wild type protein, 1.0 mM Mn2+, pH 8.0, 25°C); 6.2 mM-1 s-1 for oxaloacetate (wild type protein, 1.0 mM Mg2+, pH 8.0, 25°C); 74 mM-1 s-1 for 4-hydroxy-4-methyl-2-oxoglutarate (wild type protein, 1.0 mM Mg2+, pH 8.0, 25°C); 420 mM-1 s-1 for oxaloacetate (wild type protein, 1.0 mM Mn2+, pH 8.0, 25°C); 620 mM-1 s-1 for 4-hydroxy-4-methyl-2-oxoglutarate (wild type protein, 1.0 mM Mn2+, pH 8.0, 25°C)
Specific activity: 37.7 µmol/min/mg (wild type protein, pH 8.0, 25°C)
Variants: R123A (no activity); R123K (retains some activity)
Subunits: homohexamer (6 * 26000, crystal structure, gel filtration and SDS-PAGE)
Molecular weight: 26000 Da (6 * 26000, crystal structure, gel filtration and SDS-PAGE)
pH optimum: broad optimum (log KCAT) pH 8 - pH 10.5
pH range: 6-10.5
Storage: -80°C, 20 mM sodium HEPES buffer, pH7.5, stable for 2 months
Crystal structure: hanging drop method, PEG 4000
Cloning: expressed in Escherichia coli BL21(lambdaDE3)
Purification: ion exchange chromatography, hydrophobic interaction chromatography, gel filtration

Mazurkewich, S.; Wang, W.; Seah, S.Y. Biochemical and structural analysis of RraA proteins to decipher their relationships with 4-hydroxy-4-methyl-2-oxoglutarate/4-carboxy-4-hydroxy-2-oxoadipate aldolases (2014), Biochemistry, 53, 542-553.
Organisms: Pseudomonas putida, Saccharomyces cerevisiae, Thermus thermophilus, Thermus thermophilus HB8 / ATCC 27634 / DSM 579
Natural substrates and products: 4-hydroxy-4-methyl-2-oxoglutarate -> 2 pyruvate [Pseudomonas putida]; the enzyme is a class II, divalent metal ion-dependent, pyruvate aldolase that catalyzes the aldol cleavage of 4-hydroxy-4-methyl-2-oxoglutarate and 4-carboxy-4-hydroxy-2-oxoadipate into two molecules of pyruvate in the former and a molecule of each pyruvate and oxaloacetate in the latter, cf. 4-carboxy-4-hydroxy-2-oxoadipate aldolase, EC 4.1.3. The enzyme also contains a secondary oxaloacetate decarboxylase activity due to the common pyruvate enolate transition state formed following C-C bond cleavage in the retroaldol and decarboxylase reactions [Pseudomonas putida]
Substrates and products: 4-hydroxy-4-methyl-2-oxoglutarate -> 2 pyruvate [Thermus thermophilus, Saccharomyces cerevisiae, Thermus thermophilus HB8 / ATCC 27634 / DSM 579]; the RNAse E activity A-like protein TtRraA from Thermus thermophilus HB8 contains HMG aldolase and oxaloacetate decarboxylase activities [Thermus thermophilus, Thermus thermophilus HB8 / ATCC 27634 / DSM 579]; the RNAse E activity A-like protein Yer010Cp from Saccharomyces cerevisiae S288C contains HMG aldolase and oxaloacetate decarboxylase activities [Saccharomyces cerevisiae]
Metals and ions: Co2+ (required, best activating metal ion, Km is 0.00838 mM for the wild-type enzyme, and 0.446 mM for the mutant E199A) [Pseudomonas putida]; Co2+ (required, equally activating as Ni2+) [Thermus thermophilus]; Mg2+ (a magnesium ion is coordinated directly or indirectly via water through interactions with Asp102, Asp124, and Glu199) [Pseudomonas putida]; the enzyme is a class II divalent metal ion-dependent aldolase [Thermus thermophilus, Saccharomyces cerevisiae]; the enzyme is a class II divalent metal ion-dependent aldolase. Coordination of a metal ion to support the binding of a pyruvyl moiety in the class II aldolase is essential, metal binding Glu199 residue [Pseudomonas putida]; Ni2+ (required, best activating metal ion) [Saccharomyces cerevisiae]; Ni2+ (required, equally activating as Co2+) [Thermus thermophilus]
Inhibitors (-): oxalate (competitive inhibition) [Pseudomonas putida, Saccharomyces cerevisiae, Thermus thermophilus]
Ki: 0.0319 mM for oxalate (pH 8.0, 25°C, RraA-like protein Yer010Cp) [Saccharomyces cerevisiae]; 0.0377 mM for oxalate (pH 8.0, 25°C, RraA-like protein TtRraA) [Thermus thermophilus]
KM: 0.1265 mM for 4-hydroxy-4-methyl-2-oxoglutarate (pH 8.0, 25°C, RraA-like protein Yer010Cp) [Saccharomyces cerevisiae]; 0.1507 mM for 4-hydroxy-4-methyl-2-oxoglutarate (pH 8.0, 25°C, RraA-like protein TtRraA) [Thermus thermophilus]; 0.1876 mM for 4-hydroxy-4-methyl-2-oxoglutarate (pH 8.0, 25°C, wild-type enzyme) [Pseudomonas putida]; 0.7086 mM for 4-hydroxy-4-methyl-2-oxoglutarate (pH 8.0, 25°C, mutant E199A) [Pseudomonas putida]
kcat: 0.0276 s-1 for 4-hydroxy-4-methyl-2-oxoglutarate (pH 8.0, 25°C, RraA-like protein Yer010Cp) [Saccharomyces cerevisiae]; 0.061 s-1 for 4-hydroxy-4-methyl-2-oxoglutarate (pH 8.0, 25°C, mutant E199A) [Pseudomonas putida]; 0.356 s-1 for 4-hydroxy-4-methyl-2-oxoglutarate (pH 8.0, 25°C, RraA-like protein TtRraA) [Thermus thermophilus]; 15.6 s-1 for 4-hydroxy-4-methyl-2-oxoglutarate (pH 8.0, 25°C, wild-type enzyme) [Pseudomonas putida]
kcat/KM: 86 mM-1 s-1 for 4-hydroxy-4-methyl-2-oxoglutarate (pH 8.0, 25°C, mutant E199A) [Pseudomonas putida]; 210 mM-1 s-1 for 4-hydroxy-4-methyl-2-oxoglutarate (pH 8.0, 25°C, RraA-like protein Yer010Cp) [Saccharomyces cerevisiae]; 2400 mM-1 s-1 for 4-hydroxy-4-methyl-2-oxoglutarate (pH 8.0, 25°C, RraA-like protein TtRraA) [Thermus thermophilus]; 83000 mM-1 s-1 for 4-hydroxy-4-methyl-2-oxoglutarate (pH 8.0, 25°C, wild-type enzyme) [Pseudomonas putida]
Function: evolution (RNase E activity A, RraA, like protein (RraA-like protein) TtRraA from Thermus thermophilus HB8 (TtRraA) contains HMG aldolase and oxaloacetate decarboxylase activities. The enzyme TtRraA contains a G-X20-R-D-X2-E/D motif) [Thermus thermophilus]; evolution (RNase E activity A, RraA, like proteins TtRraA and Yer010Cp from Thermus thermophilus HB8 (TtRraA) and Saccharomyces cerevisiae S288C (Yer010Cp) contain HMG aldolase and oxaloacetate decarboxylase activities and a G-X20-R-D-X2-E/D motif, that may support metal binding. The Pseudomonas putida F1 HMG/CHA aldolase has a D-X20-R-D motif. Structural and fucntional relationships of the HMG/CHA aldolase and RraA-like proteins, overview) [Pseudomonas putida]; evolution (RNase E activity A-like protein (RraA-like protein) Yer010Cp from Saccharomyces cerevisiae S288C contains HMG aldolase and oxaloacetate decarboxylase activities. The enzyme Yer010Cp contains a G-X20-R-D-X2-E/D motif) [Saccharomyces cerevisiae]; metabolism (4-hydroxy-4-methyl-2-oxoglutarate/4-carboxy-4-hydroxy-2-oxoadipate aldolases are class II pyruvate aldolases from the meta cleavage pathways of protocatechuate and gallate) [Pseudomonas putida]; the Pseudomonas putida F1 HMG/CHA aldolase has a D-X20-R-D motif, active site structure, structure-function relationship, overview. The Glu199 residue in HMG/CHA aldolase positions one water molecule and in concert with the Asp102 residue positions a second water molecule that coordinate with the bound magnesium ion [Pseudomonas putida]
Variants: E199A (site-directed mutagenesis, the mutant shows reduced activity and reduced affinity for Co2+ compared to the wild-type enzyme) [Pseudomonas putida]
Subunits: trimer [Pseudomonas putida]
pH optimum: 8 (assay at) [Thermus thermophilus, Saccharomyces cerevisiae, Pseudomonas putida]
Temperature optimum: 25 °C (assay at) [Thermus thermophilus, Saccharomyces cerevisiae, Pseudomonas putida]
Cloning: phylogenetic analysis [Pseudomonas putida]
Names used: 4-hydroxy-4-methyl-2-oxoglutarate aldolase [Pseudomonas putida]; 4-hydroxy-4-methyl-2-oxoglutarate/4-carboxy-4-hydroxy-2-oxoadipate aldolase [Pseudomonas putida]; HMG aldolase [Thermus thermophilus, Saccharomyces cerevisiae, Pseudomonas putida]; HMG/CHA aldolase [Pseudomonas putida]

Mazurkewich, S.; Seah, S.Y. Investigation into the mode of phosphate activation in the 4-hydroxy-4-methyl-2-oxoglutarate/4-carboxy-4-hydroxy-2-oxoadipate aldolase from Pseudomonas putida F1 (2016), PLoS ONE, 11, e0164556 .
Organisms: Pseudomonas putida
Protein: Pput_1361 (A5W059)
Natural substrates and products: 4-carboxy-4-hydroxy-2-oxoadipate <=> oxaloacetate + pyruvate; 4-hydroxy-4-methyl-2-oxoglutarate <=> 2 pyruvate
Substrates and products: oxaloacetate + pyruvate <=> 4-carboxy-4-hydroxy-2-oxoadipate
Activators (+): neither 2 mM Na2SO4 nor Na2MoO4 activate the enzyme; phosphate (the enzyme is uncompetitively activated in the presence of phosphate)
KM: 0.015 mM for 4-carboxy-4-hydroxy-2-oxoadipate (wild type enzyme, in the absence of phosphate, at pH 8.0 and 25°C); 0.104 mM for 4-carboxy-4-hydroxy-2-oxoadipate (wild type enzyme, in the presence of 2 mM phosphate, at pH 8.0 and 25°C); 0.188 mM for 4-hydroxy-4-methyl-2-oxoglutarate (wild type enzyme, in the absence of phosphate, at pH 8.0 and 25°C); 0.298 mM for oxaloacetate (wild type enzyme, in the absence of phosphate, at pH 8.0 and 25°C); 0.304 mM for 4-hydroxy-4-methyl-2-oxoglutarate (mutant enzyme R40A, in the absence of phosphate, at pH 8.0 and 25°C); 0.389 mM for 4-hydroxy-4-methyl-2-oxoglutarate (mutant enzyme H75A, in the absence of phosphate, at pH 8.0 and 25°C); 0.741 mM for oxaloacetate (wild type enzyme, in the presence of 2 mM phosphate, at pH 8.0 and 25°C); 0.796 mM for 4-hydroxy-4-methyl-2-oxoglutarate (mutant enzyme N71A, in the absence of phosphate, at pH 8.0 and 25°C); 1.08 mM for 4-hydroxy-4-methyl-2-oxoglutarate (mutant enzyme T145A, in the absence of phosphate, at pH 8.0 and 25°C); 1.11 mM for 4-hydroxy-4-methyl-2-oxoglutarate (mutant enzyme N71A, in the presence of 2 mM phosphate, at pH 8.0 and 25°C); 1.21 mM for 4-hydroxy-4-methyl-2-oxoglutarate (mutant enzyme H75A, in the presence of 2 mM phosphate, at pH 8.0 and 25°C); 1.36 mM for 4-hydroxy-4-methyl-2-oxoglutarate (wild type enzyme, in the presence of 2 mM phosphate, at pH 8.0 and 25°C); 1.37 mM for 4-hydroxy-4-methyl-2-oxoglutarate (mutant enzyme R195A, in the absence of phosphate, at pH 8.0 and 25°C); 1.39 mM for 4-hydroxy-4-methyl-2-oxoglutarate (mutant enzyme G144V, in the absence of phosphate, at pH 8.0 and 25°C); 1.78 mM for 4-hydroxy-4-methyl-2-oxoglutarate (mutant enzyme T145A, in the presence of 2 mM phosphate, at pH 8.0 and 25°C); 2.01 mM for 4-hydroxy-4-methyl-2-oxoglutarate (mutant enzyme K147A, in the absence of phosphate, at pH 8.0 and 25°C); 2.89 mM for 4-hydroxy-4-methyl-2-oxoglutarate (mutant enzyme R195A, in the presence of 2 mM phosphate, at pH 8.0 and 25°C); 3.21 mM for 4-hydroxy-4-methyl-2-oxoglutarate (mutant enzyme R123K, in the absence of phosphate, at pH 8.0 and 25°C); 3.26 mM for 4-hydroxy-4-methyl-2-oxoglutarate (mutant enzyme R40A, in the presence of 2 mM phosphate, at pH 8.0 and 25°C); 3.72 mM for 4-hydroxy-4-methyl-2-oxoglutarate (mutant enzyme K147A, in the presence of 2 mM phosphate, at pH 8.0 and 25°C); 3.97 mM for 4-hydroxy-4-methyl-2-oxoglutarate (mutant enzyme R123K, in the presence of 2 mM phosphate, at pH 8.0 and 25°C); 6.83 mM for 4-hydroxy-4-methyl-2-oxoglutarate (mutant enzyme G144V, in the presence of 2 mM phosphate, at pH 8.0 and 25°C)
kcat: 0.014 s-1 for 4-hydroxy-4-methyl-2-oxoglutarate (mutant enzyme K147A, in the absence of phosphate, at pH 8.0 and 25°C); 0.014 s-1 for 4-hydroxy-4-methyl-2-oxoglutarate (mutant enzyme N71A, in the absence of phosphate, at pH 8.0 and 25°C); 0.0184 s-1 for 4-hydroxy-4-methyl-2-oxoglutarate (mutant enzyme N71A, in the presence of 2 mM phosphate, at pH 8.0 and 25°C); 0.0224 s-1 for 4-hydroxy-4-methyl-2-oxoglutarate (mutant enzyme K147A, in the presence of 2 mM phosphate, at pH 8.0 and 25°C); 0.07 s-1 for 4-hydroxy-4-methyl-2-oxoglutarate (mutant enzyme R123K, in the presence of 2 mM phosphate, at pH 8.0 and 25°C); 0.086 s-1 for 4-hydroxy-4-methyl-2-oxoglutarate (mutant enzyme R123K, in the absence of phosphate, at pH 8.0 and 25°C); 0.215 s-1 for 4-hydroxy-4-methyl-2-oxoglutarate (mutant enzyme G144V, in the absence of phosphate, at pH 8.0 and 25°C); 0.394 s-1 for 4-hydroxy-4-methyl-2-oxoglutarate (mutant enzyme G144V, in the presence of 2 mM phosphate, at pH 8.0 and 25°C); 0.889 s-1 for 4-hydroxy-4-methyl-2-oxoglutarate (mutant enzyme T145A, in the absence of phosphate, at pH 8.0 and 25°C); 1.86 s-1 for oxaloacetate (wild type enzyme, in the absence of phosphate, at pH 8.0 and 25°C); 3.16 s-1 for oxaloacetate (wild type enzyme, in the presence of 2 mM phosphate, at pH 8.0 and 25°C); 6.7 s-1 for 4-hydroxy-4-methyl-2-oxoglutarate (mutant enzyme R40A, in the absence of phosphate, at pH 8.0 and 25°C); 6.72 s-1 for 4-hydroxy-4-methyl-2-oxoglutarate (mutant enzyme R195A, in the absence of phosphate, at pH 8.0 and 25°C); 10.7 s-1 for 4-hydroxy-4-methyl-2-oxoglutarate (mutant enzyme T145A, in the presence of 2 mM phosphate, at pH 8.0 and 25°C); 11.5 s-1 for 4-hydroxy-4-methyl-2-oxoglutarate (mutant enzyme R195A, in the presence of 2 mM phosphate, at pH 8.0 and 25°C); 13.4 s-1 for 4-carboxy-4-hydroxy-2-oxoadipate (wild type enzyme, in the absence of phosphate, at pH 8.0 and 25°C); 15.6 s-1 for 4-hydroxy-4-methyl-2-oxoglutarate (wild type enzyme, in the absence of phosphate, at pH 8.0 and 25°C); 22.3 s-1 for 4-hydroxy-4-methyl-2-oxoglutarate (mutant enzyme H75A, in the absence of phosphate, at pH 8.0 and 25°C); 36.6 s-1 for 4-hydroxy-4-methyl-2-oxoglutarate (mutant enzyme R40A, in the presence of 2 mM phosphate, at pH 8.0 and 25°C); 53.5 s-1 for 4-hydroxy-4-methyl-2-oxoglutarate (mutant enzyme H75A, in the presence of 2 mM phosphate, at pH 8.0 and 25°C); 134 s-1 for 4-hydroxy-4-methyl-2-oxoglutarate (wild type enzyme, in the presence of 2 mM phosphate, at pH 8.0 and 25°C); 145 s-1 for 4-carboxy-4-hydroxy-2-oxoadipate (wild type enzyme, in the presence of 2 mM phosphate, at pH 8.0 and 25°C)
kcat/KM: 0.00645 mM-1 s-1 for 4-hydroxy-4-methyl-2-oxoglutarate (mutant enzyme K147A, in the presence of 2 mM phosphate, at pH 8.0 and 25°C); 0.00697 mM-1 s-1 for 4-hydroxy-4-methyl-2-oxoglutarate (mutant enzyme K147A, in the absence of phosphate, at pH 8.0 and 25°C); 0.0165 mM-1 s-1 for 4-hydroxy-4-methyl-2-oxoglutarate (mutant enzyme N71A, in the presence of 2 mM phosphate, at pH 8.0 and 25°C); 0.0176 mM-1 s-1 for 4-hydroxy-4-methyl-2-oxoglutarate (mutant enzyme N71A, in the absence of phosphate, at pH 8.0 and 25°C); 0.0176 mM-1 s-1 for 4-hydroxy-4-methyl-2-oxoglutarate (mutant enzyme R123K, in the presence of 2 mM phosphate, at pH 8.0 and 25°C); 0.0267 mM-1 s-1 for 4-hydroxy-4-methyl-2-oxoglutarate (mutant enzyme R123K, in the absence of phosphate, at pH 8.0 and 25°C); 0.0577 mM-1 s-1 for 4-hydroxy-4-methyl-2-oxoglutarate (mutant enzyme G144V, in the presence of 2 mM phosphate, at pH 8.0 and 25°C); 0.155 mM-1 s-1 for 4-hydroxy-4-methyl-2-oxoglutarate (mutant enzyme G144V, in the absence of phosphate, at pH 8.0 and 25°C); 0.823 mM-1 s-1 for 4-hydroxy-4-methyl-2-oxoglutarate (mutant enzyme T145A, in the absence of phosphate, at pH 8.0 and 25°C); 3.98 mM-1 s-1 for 4-hydroxy-4-methyl-2-oxoglutarate (mutant enzyme R195A, in the presence of 2 mM phosphate, at pH 8.0 and 25°C); 4.26 mM-1 s-1 for oxaloacetate (wild type enzyme, in the presence of 2 mM phosphate, at pH 8.0 and 25°C); 4.91 mM-1 s-1 for 4-hydroxy-4-methyl-2-oxoglutarate (mutant enzyme R195A, in the absence of phosphate, at pH 8.0 and 25°C); 6.01 mM-1 s-1 for 4-hydroxy-4-methyl-2-oxoglutarate (mutant enzyme T145A, in the presence of 2 mM phosphate, at pH 8.0 and 25°C); 6.24 mM-1 s-1 for oxaloacetate (wild type enzyme, in the absence of phosphate, at pH 8.0 and 25°C); 11.2 mM-1 s-1 for 4-hydroxy-4-methyl-2-oxoglutarate (mutant enzyme R40A, in the presence of 2 mM phosphate, at pH 8.0 and 25°C); 22 mM-1 s-1 for 4-hydroxy-4-methyl-2-oxoglutarate (mutant enzyme R40A, in the absence of phosphate, at pH 8.0 and 25°C); 44.5 mM-1 s-1 for 4-hydroxy-4-methyl-2-oxoglutarate (mutant enzyme H75A, in the presence of 2 mM phosphate, at pH 8.0 and 25°C); 57.3 mM-1 s-1 for 4-hydroxy-4-methyl-2-oxoglutarate (mutant enzyme H75A, in the absence of phosphate, at pH 8.0 and 25°C); 83 mM-1 s-1 for 4-hydroxy-4-methyl-2-oxoglutarate (wild type enzyme, in the absence of phosphate, at pH 8.0 and 25°C); 98.5 mM-1 s-1 for 4-hydroxy-4-methyl-2-oxoglutarate (wild type enzyme, in the presence of 2 mM phosphate, at pH 8.0 and 25°C); 893 mM-1 s-1 for 4-carboxy-4-hydroxy-2-oxoadipate (wild type enzyme, in the absence of phosphate, at pH 8.0 and 25°C); 1400 mM-1 s-1 for 4-carboxy-4-hydroxy-2-oxoadipate (wild type enzyme, in the presence of 2 mM phosphate, at pH 8.0 and 25°C)
Variants: G144V (the variant has a 10fold increase in KM and a 73fold decrease in kcat for the 4-hydroxy-4-methyl-2-oxoglutarate cleavage reaction and the kcat increases 2-fold in the presence of phosphate); H75A (the variant has a 2fold increase in KM and a 1.4fold increase in kcat for the 4-hydroxy-4-methyl-2-oxoglutarate catalyzed reaction and does not have a significant effect on the pyruvate methyl proton exchange rate compared to the wild type enzyme); K147A (the mutation has significant effects on the steady state kinetics of the aldolase 4-hydroxy-4-methyl-2-oxoglutarate reaction with decreasing the kcat by 1114fold compared to the wild type enzyme); N71A (the mutation has significant effects on the steady state kinetics of the aldolase 4-hydroxy-4-methyl-2-oxoglutarate reaction with decreasing the kcat by 1114fold compared to the wild type enzyme); R123K (the mutation reduces the kcat of the 4-hydroxy-4-methyl-2-oxoglutarate catalyzed reaction by 181fold and reduces the pyruvate methyl proton exchange rate by 20fold compared to the wild type enzyme); R195A (the substitution moderately effects the 4-hydroxy-4-methyl-2-oxoglutarate cleavage reaction with a 7fold increase in KM and a 2fold decrease in kcat. The activation of kcat and the pyruvate methyl proton exchange rate by Pi is each reduced by 5fold); R40A (the variant has a 2fold decrease in kcat and is still activated to a similar extent as the wild type enzyme in the 4-hydroxy-4-methyl-2-oxoglutarate aldolase cleavage reaction); T145A (the variant is activated in the presence of phosphate resulting in a 12fold increase in kcat for the 4-hydroxy-4-methyl-2-oxoglutarate catalyzed reaction and a 24fold increase in the pyruvate methyl proton exchange rate compared to the wild type enzyme)
Names used: 4-hydroxy-4-methyl-2-oxoglutarate/4-carboxy-4-hydroxy-2-oxoadipate aldolase; HMG/CHA aldolase